Disease: Congenital polycythemia
KEGG disease H00236
Also called: Familial erythrocytosis (ECYT)
Category: Hematologic disease

Congenital polycythemia or familial erythrocytosis includes a heterogeneous group of disorders with the common characteristic of an absolute increased red cell mass caused by inherited defects in hypoxia sensing. In primary polycythemias there is an innate defect in the hematopoietic progenitors which allows constitutive overproduction whereas in secondary polycythemias normal progenitors are acted on by serum erythropoietin.

## Genes
(ECYT1) EPOR (erythropoietin receptor)
(ECYT1) JAK2 (Janus kinase 2)
(ECYT1) SH2B3 (SH2B adaptor protein 3)
(ECYT2) VHL (von Hippel-Lindau tumor suppressor)
(ECYT3) EGLN1 (egl-9 family hypoxia inducible factor 1)
(ECYT4) EPAS1 (endothelial PAS domain protein 1)
(ECYT5) EPO (erythropoietin)
(ECYT6) HBB (hemoglobin subunit beta)
(ECYT7) HBA1/2 (hemoglobin subunit alpha 1; hemoglobin subunit alpha 2)
(ECYT8) BPGM (bisphosphoglycerate mutase)

## Pathways
JAK-STAT signaling pathway (hsa04630)
Efferocytosis (hsa04148)

## Networks
JAK-STAT signaling (nt06518)
Efferocytosis (nt06535)
HIF signaling (nt06542)

## Classification
Human diseases in ICD-11 classification > 03 Diseases of the blood or blood-forming organs > Anaemias or other erythrocyte disorders > Polycythaemia > 3A80  Congenital polycythaemia
Pathway-based classification of diseases > Signal transduction > nt06518  JAK-STAT signaling
Pathway-based classification of diseases > Signal transduction > nt06542  HIF signaling
Pathway-based classification of diseases > Cellular processes > nt06535  Efferocytosis

## Cross-references
ICD-11: 3A80
MeSH: D011086
OMIM: 133100 263400 609820 611783 617907 617980 617981 222800

## References
Lee FS. Genetic causes of erythrocytosis and the oxygen-sensing pathway. Blood Rev 22:321-32 (2008) PMID:18538455 [ECYT2, ECYT3, ECYT4]
Percy MJ. Genetically heterogeneous origins of idiopathic erythrocytosis. Hematology 12:131-9 (2007) PMID:17454194 [ECYT1, ECYT2, ECYT3, ECYT5]
Gordeuk VR et al. Congenital polycythemias/erythrocytoses. Haematologica 90:109-16 (2005)
Zmajkovic J et al. A Gain-of-Function Mutation in EPO in Familial Erythrocytosis. N Engl J Med 378:924-930 (2018) PMID:29514032 [ECYT5]
Stamatoyannopoulos G et al. Hemoglobin Rainier (beta145 Tyrosine rarr Histidine): Alkali-Resistant Hemoglobin with Increased Oxygen Affinity. Science 159:741-3 (1968) PMID:17795074 [ECYT6]
Mamalaki A et al. Locus assignment of human alpha-globin structural mutants by selective enzymatic amplification of alpha 1 and alpha 2-globin cDNAs. Hum Genet 85:509-12 (1990) PMID:2227935 [ECYT7]
Hoyer JD et al. Erythrocytosis due to bisphosphoglycerate mutase deficiency with concurrent glucose-6-phosphate dehydrogenase (G-6-PD) deficiency. Am J Hematol 75:205-8 (2004) PMID:15054810 [ECYT8]
